Functional roles, each with the reactions it catalyses.

2-dehydro-3-deoxyphosphogluconate aldolase (EC 4.1.2.14)
  4-Hydroxy-2-oxoglutarate <=> Pyruvate + Glyoxalate (rxn00328)
  2-Keto-3-deoxy-6-phosphogluconate <=> Pyruvate + Glyceraldehyde3-phosphate (rxn03884)
Glucose 1-dehydrogenase (EC 1.1.1.47)
  NAD + beta-D-Glucose <=> NADH + H+ + Gluconolactone (rxn01108)
  NADP + beta-D-Glucose <=> NADPH + H+ + Gluconolactone (rxn01109)
oxidoreductase of aldo/keto reductase family, subgroup 1
  NADP + L-Lyxitol <=> NADPH + H+ + L-Arabinose (rxn01291)
Glucose dehydrogenase, PQQ-dependent (EC 1.1.5.2)
  H2O [inside] + D-Glucose [inside] + Ubiquinone-8 [outside] => H+ [inside] + GLCN [inside] + Ubiquinol-8 [outside] (rxn10116)
Gluconate dehydratase (EC 4.2.1.39)
  GLCN => H2O + 2-keto-3-deoxygluconate (rxn01121)
6-phosphogluconate dehydrogenase, decarboxylating (EC 1.1.1.44)
  NADP + 6-Phospho-D-gluconate <=> NADPH + CO2 + D-Ribulose5-phosphate (rxn01115)
  NAD + 6-Phospho-D-gluconate <=> NADH + CO2 + D-Ribulose5-phosphate (rxn11040)
Gluconokinase (EC 2.7.1.12)
  ATP + GLCN <=> ADP + H+ + 6-Phospho-D-gluconate (rxn01275)
Phosphogluconate dehydratase (EC 4.2.1.12)
  6-Phospho-D-gluconate => H2O + 2-Keto-3-deoxy-6-phosphogluconate (rxn01477)
5-keto-D-gluconate 5-reductase (EC 1.1.1.69)
  NADP + GLCN <=> NADPH + H+ + 5-Dehydrogluconate (rxn01278)
L-idonate 5-dehydrogenase (EC 1.1.1.264)
  NAD + L-Idonate <=> NADH + H+ + 5-Dehydrogluconate (rxn03953)
  NADP + L-Idonate <=> NADPH + H+ + 5-Dehydrogluconate (rxn03954)
Gluconate 2-dehydrogenase (EC 1.1.99.3), membrane-bound, cytochrome c
  FAD + GLCN <=> 2-Dehydro-D-gluconate + FADH2 (rxn01279)
Gluconate 2-dehydrogenase (EC 1.1.99.3), membrane-bound, flavoprotein
  FAD + GLCN <=> 2-Dehydro-D-gluconate + FADH2 (rxn01279)
Gluconate 2-dehydrogenase (EC 1.1.99.3), membrane-bound, gamma subunit
  FAD + GLCN <=> 2-Dehydro-D-gluconate + FADH2 (rxn01279)
Gluconate permease, Bsu4004 homolog
  H+ [outside] + GLCN [outside] <=> H+ [inside] + GLCN [inside] (rxn05571)
High-affinity gluconate transporter GntT
  H+ [outside] + GLCN [outside] <=> H+ [inside] + GLCN [inside] (rxn05571)
L-idonate, D-gluconate, 5-keto-D-gluconate transporter
  H+ [outside] + GLCN [outside] <=> H+ [inside] + GLCN [inside] (rxn05571)
  H+ [outside] + L-Idonate [outside] <=> H+ [inside] + L-Idonate [inside] (rxn10167)

Name of this SEED subsystem: D-gluconate and ketogluconates metabolism
Class: Carbohydrates > Monosaccharides